Transferred to 1.3.98.3
EC 1.3.99.22
Class: Oxidoreductases > Acting on the CH-CH group of donors > With unknown physiological acceptors

[Comment]
  Transferred entry: coproporphyrinogen dehydrogenase. Now EC 1.3.98.3, coproporphyrinogen dehydrogenase

[History]
  EC 1.3.99.22 created 2004, deleted 2016
